AMP biosynthesis via salvage pathway in Arabidopsis thaliana (Mouse-ear cress)

Class: Purine metabolism

Sub-pathway: AMP from adenine
Step 1 of 1: Adenine phosphoribosyltransferase 1, chloroplastic, gene APT1 (At1g27450), UniProt P31166, EC 2.4.2.7
  AMP + diphosphate = 5-phospho-alpha-D-ribose 1-diphosphate + adenine [RHEA:16609] PMID:12010467, PMID:23658065
  Location: [Isoform 1]: Plastid, chloroplast. [Isoform 2]: Cytoplasm
  Function: Catalyzes a salvage reaction resulting in the formation of AMP, that is energically less costly than de novo synthesis. Contributes primarily to the recycling of adenine into adenylate nucleotides, but is also involved in the inactivation of cytokinins by phosphoribosylation. Catalyzes the conversion of cytokinins from free bases (active form) to the corresponding nucleotides (inactive form).
Step 1 of 1: Adenine phosphoribosyltransferase 2, gene APT2 (At1g80050), UniProt Q42563, EC 2.4.2.7
  AMP + diphosphate = 5-phospho-alpha-D-ribose 1-diphosphate + adenine [RHEA:16609] PMID:12010467, PMID:23658065
  Location: Cytoplasm
  Function: Catalyzes a salvage reaction resulting in the formation of AMP, that is energically less costly than de novo synthesis. May contribute to the recycling of adenine into adenylate nucleotides and the inactivation of cytokinins by phosphoribosylation. Possesses low activity toward adenine and cytokinins.
Step 1 of 1: Adenine phosphoribosyltransferase 3, gene APT3 (At4g22570), UniProt Q9SUW2, EC 2.4.2.7
  AMP + diphosphate = 5-phospho-alpha-D-ribose 1-diphosphate + adenine [RHEA:16609] PMID:12010467
  Location: Cytoplasm
  Function: Catalyzes a salvage reaction resulting in the formation of AMP, that is energically less costly than de novo synthesis. May contribute to the recycling of adenine into adenylate nucleotides and the inactivation of cytokinins by phosphoribosylation. Possesses low activity toward adenine and cytokinins.
Step 1 of 1: Adenine phosphoribosyltransferase 4, gene APT4 (At4g12440), UniProt Q9SU38, EC 2.4.2.7
  AMP + diphosphate = 5-phospho-alpha-D-ribose 1-diphosphate + adenine [RHEA:16609] PMID:23658065
  Location: Cytoplasm
  Function: Catalyzes a salvage reaction resulting in the formation of AMP, that is energically less costly than de novo synthesis. May contribute to the recycling of adenine into adenylate nucleotides and the inactivation of cytokinins by phosphoribosylation. Possesses low activity toward adenine, but can efficiently convert cytokinins from free bases (active form) to the corresponding nucleotides (inactive form).
Step 1 of 1: Adenine phosphoribosyltransferase 5, gene APT5 (At5g11160), UniProt Q9LFP0, EC 2.4.2.7
  AMP + diphosphate = 5-phospho-alpha-D-ribose 1-diphosphate + adenine [RHEA:16609] PMID:23658065
  Location: Cytoplasm
  Function: Catalyzes a salvage reaction resulting in the formation of AMP, that is energically less costly than de novo synthesis. May contribute to the recycling of adenine into adenylate nucleotides and the inactivation of cytokinins by phosphoribosylation. Possesses low activity toward adenine, but can efficiently convert cytokinins from free bases (active form) to the corresponding nucleotides (inactive form).

Sub-pathway: AMP from adenosine
Step 1 of 1: Adenosine kinase 1, gene ADK1 (At3g09820), UniProt Q9SF85, EC 2.7.1.20, 2.7.1.-
  adenosine + ATP => AMP + ADP + H(+) [RHEA:20824] PMID:11115893
  N(6)-methyladenosine + ATP => N(6)-methyl-AMP + ADP + H(+) [RHEA:86211] PMID:17272833
  N(6),N(6)-dimethyladenosine + ATP => N(6),N(6)-dimethyl-AMP + ADP + H(+) [RHEA:86215] PMID:17272833
  N(6)-(dimethylallyl)adenosine + ATP => N(6)-(dimethylallyl)adenosine 5'-phosphate + ADP + H(+) [RHEA:86219] PMID:17272833
  Cofactors: Mg(2+)
  Regulation: Inactivated by the begomovirus AL2 protein or the curtovirus L2 protein.
  Evidence for the pathway: curator inference
Step 1 of 1: Adenosine kinase 2, gene ADK2 (At5g03300), UniProt Q9LZG0, EC 2.7.1.20, 2.7.1.-
  adenosine + ATP => AMP + ADP + H(+) [RHEA:20824] PMID:11115893
  N(6)-methyladenosine + ATP => N(6)-methyl-AMP + ADP + H(+) [RHEA:86211] PMID:17272833
  N(6),N(6)-dimethyladenosine + ATP => N(6),N(6)-dimethyl-AMP + ADP + H(+) [RHEA:86215] PMID:17272833
  N(6)-(dimethylallyl)adenosine + ATP => N(6)-(dimethylallyl)adenosine 5'-phosphate + ADP + H(+) [RHEA:86219] PMID:17272833
  Cofactors: Mg(2+)
  Regulation: Inactivated by the begomovirus AL2 protein or the curtovirus L2 protein.
  Location: Cytoplasm
  Function: Adenosine kinase that mediates the phosphorylation of the purine nucleoside adenosine at the 5' position in an ATP-dependent manner: catalyzes phosphorylation of both unmodified and modified adenosines (PubMed:11115893, PubMed:40840445). Involved in the detoxification of modified adenosines containing N(6)-methylated adenine (m6A) post-transcriptional modification (PubMed:40840445). Modified nucleosides are derived from the degradation of RNAs (mRNAs, rRNAs and tRNAs) and possess intrinsic cytotoxicity and must be cleared to prevent metabolic dysfunction (PubMed:40840445). Catalyzes the phosphorylation of the free cytosolic methylated adenosine nucleotides N(6)-methyladenosine (m6A), N(6),N(6)-dimethyladenosine (m6,6A) and N(6)-isopentenyladenosine (i6A) into adenosine monophosphate (AMP) intermediates that are further detoxified by MAPDA/ADAL (PubMed:40840445). Essential to sustain methyl recycling (PubMed:17272833).
  Evidence for the pathway: curator inference
